Pathway figure: Model for light input to the circadian clock network of Drosophila
Paper: A Distinct Visual Pathway Mediates High-Intensity Light Adaptation of the Circadian Clock in Drosophila. Matthias Schlichting, et al. J Neurosci. 2019 Feb 27;39(9):1621-1630. PMC6391560, F6
Text mining of the figure suggests these Homo sapiens genes: PDF, ECEL1, SLN

Caption: Model for light input to the circadian clock network of Drosophila. LI light is sensed by CRY in the clock neurons themselves (indicated in the left brain hemisphere) and can quickly reset their oscillations to light (). MI light is perceived by the compound eyes, transferred via histamine (His) to the optic lobes and via acetylcholinergic (ACh) interneurons to the large ventrolateral neurons (l-LNv; ; indicated in the left brain hemisphere). The l-LNv signal via the neuropeptide PDF to the morning (M) and evening (E) cells, respectively (short orange arrow), and to the contralateral hemisphere (long orange arrow). The signaling of HI is shown in the right hemisphere. HI light is perceived by the HB eyelets that signal via ACh to the M cells (s-LNv; ). The M cells might signal via PDF directly to the E cells (shown by arrows) and inhibit E-cell activity or to the siesta cells (DN1) in the dorsal brain (; ). The siesta cells then signal via glutamate (Glut) to the E cells (3 CRY-positive LNd and the fifth sLNv) and delay the onset of E activity ().
